Compound: 2-Butyloctan-1-ol
KEGG compound C22404

[Reactions]
- 2-Butyloctyl sulfate + H2O <=> 2-Butyloctan-1-ol + Sulfate (R12798, EC 3.1.6.22)
